Caption: A&P relieved mesangial injury in kidney of diabetic nephropathy through inhibiting Mincle/Card9/NFκB signaling pathway in macrophage
Paper: Astragalus mongholicus Bunge and Panax notoginseng formula (A&P) improves renal mesangial cell damage in diabetic nephropathy by inhibiting the inflammatory response of infiltrated macrophages. Xiao Lin, et al. BMC Complement Med Ther. 2022;22:17. PMC8781170, F7
Pathway figure: Astragalus mongholicus Bunge and Panax notoginseng formula (A&P) improves renal mesangial cell damage in diabetic nephropathy by inhibiting the inflammatory response of infiltrated macrophages
